Pathway figure: Latest Developments in Immunomodulation of Mesenchymal Stem Cells in the Treatment of Intrauterine Adhesions, Both Allogeneic and Autologous
Paper: The Latest Developments in Immunomodulation of Mesenchymal Stem Cells in the Treatment of Intrauterine Adhesions, Both Allogeneic and Autologous. Jia-ming Chen, et al. Front Immunol. 2021;12:785717. PMC8634714, F2
Text mining of the figure suggests these Homo sapiens genes: IL25, TSLP, IL33, TRADD, TRAF2
Text mining of the figure suggests these Mus musculus genes: Tslp, Smad5, Tradd, Rip, Traf2

Caption: Diagram shows the main mechanism of intrauterine adhesions, the damaged endometrium is affected by long-term antibiotic treatment, frequent sexual intercourse, vaginal flushing, decreased estrogen and other factors, which lead to the homeostasis of the internal environment changing. Broken rings in the microenvironment make bacteria easier to invade, and the damaged endometrium has an inflammatory response. On the one hand, it can release inflammatory cytokines IL-25, IL-33, TSLP, activate helper Th2 cells, and promote endometrial fibrosis. On the other hand, it can also release inflammatory cytokines TGF-β, IFN-γ, IL-6, TNF-α, etc. Among them, TGF-β can be through TGF-β-Smad5 pathway, and TNF-α and NF-κB jointly promote endometrial fibrosis, thereby forming intrauterine adhesions.
